# Elastase
Organism: Homo sapiens
Source: UniProt family, subfamily

Members (9):
- AZU1, CELA1, CELA2A, CELA2B, CELA3A, CELA3B, CTRC, ELANE, PRTN3